Organism: Homo sapiens
Location: Endomembrane system (Probable)
General function: Involved in guanyl-nucleotide exchange factor activity
Specific function: Guanine nucleotide-exchange factor (GEF) that activates CDC42 by exchanging bound GDP for free GTP. Overexpression induces filopodia formation
Domains: PH (PF00169), Ded_cyto (PF06920), DUF3398 (PF11878)

## Associated metabolites
Guanosine triphosphate

## Gene Ontology
Function: binding; nucleotide binding; protein binding; purine nucleotide binding; enzyme regulator activity; guanyl nucleotide binding; guanyl ribonucleotide binding; gtp binding; nucleoside-triphosphatase regulator activity; gtpase regulator activity; guanyl-nucleotide exchange factor activity; enzyme binding; gtpase binding

## References
PMID 15489334, PMID 18669648, PMID 18691976, PMID 12168954, PMID 15057823, PMID 10470851, PMID 12172552, PMID 12432077

Protein: Dedicator of cytokinesis protein 9 (gene DOCK9, UniProt Q9BZ29, HMDBP08360, locus 13q32.3); also called Cdc42 guanine nucleotide exchange factor zizimin-1